Regulation of autophagy to affect radiosensitivity involves a complex network of signaling pathway
Deciphering the impact of circRNA-mediated autophagy on tumor therapeutic resistance: a novel perspective. Ting Wang, et al. Cell Mol Biol Lett. 2024;29(NA). PMC11046940, F3

The regulation of autophagy to affect radiosensitivity involves a complex network of signaling pathway. Ionizing radiation (IR) and c-Jun inhibition activate the PI3K/Akt/mTOR pathway and inhibit autophagy, while PTEN, LKB1, and MEK/ERK mediated AMPK activation induces autophagy by blocking PI3K and mTOR activation. IR inhibits Wnt signaling and enhances autophagy through p62 disinhibition. ROS mediated signaling pathways (such as Nrf2/CaMKIIα, ERS, and NF-κB) can either facilitate or repress autophagy. IR-induced DNA damage triggers autophagy via the activation of ATM-related pathways. The modulation of autophagy by these signaling pathways further contributes to the enhancement or attenuation of resistance in cancer radiotherapy

Text mining of the figure suggests these Homo sapiens genes: SRC, STAT3, PTEN, HMGB1, ATM, JAK2, MTOR, ULK1
